Candidate Homo sapiens genes, from OCR of the figure and alias matching: WNT5B, WNT4, VANGL2, MCC, RHOA
Candidate Mus musculus genes, from OCR of the figure and alias matching: Wnt5b, Wnt4, Vangl2, Mcc, Rhoa

Caption: Comparison of the Drosophila and vertebrate non-canonical Wnt pathways applicable to this proposal. The Ptk7/Otk non-canonical Wnt pathway affects several polarity-related signaling molecules, but how direct these effects are is not known. These pathways function through effects on cytoskeleton, adhesion, and subcellular organization.
Paper: Ptk7 and Mcc, Unfancied Components in Non-Canonical Wnt Signaling and Cancer. Norris Ray Dunn, et al. Cancers (Basel). 2016 Jul;8(7):68. PMC4963810, F2
Pathway figure: Comparison of the Drosophila and vertebrate non-canonical Wnt pathways applicable to this proposal
